Illustration of virus activation of IFN‐I synthesis and its inhibition by the MERS‐CoV M, 4a, 4b and PLP proteins
Modulation of the immune response by Middle East respiratory syndrome coronavirus. Somayeh Shokri, et al. J Cell Physiol. 2019 Mar;234(3):2143-2151. PMC7166610, F2

Illustration of virus activation of IFN‐I synthesis and its inhibition by the MERS‐CoV M, 4a, 4b and PLP proteins. M protein interacts with TRAF3 and suppresses IRF3 activity. 4a protein interacts with PACT and inhibits activation of RIG‐I and MDA5. 4b protein is unlikely to be a potent inhibitor of the NF‐κB signalling pathway. PLPs are known to have the ability to remove ISG15 conjugates from cellular substrates and reduce the levels of ubiquitinated and ISGylated host cell proteins. IFN: interferon; IRF: interferon regulatory factor; ISG: interferon‐stimulated gene; MDA: melanoma differentiation associated protein; MERS‐CoV: Middle East respiratory syndrome coronavirus; NF‐κB: nuclear factor‐κB; RIG‐I: cytoplasmic retinoic acid‐inducible gene I; TRAF: TNF receptor‐associated factor [Color figure can be viewed at wileyonlinelibrary.com]

Candidate Homo sapiens genes, from OCR of the figure and alias matching: TRAF3, TANK, IRF3, ISG15
